Curated chemical-gene interactions, Comparative Toxicogenomics Database
Organism: Rattus norvegicus

The compound results in decreased expression of mRNA:
- Pth (PMID 18304585)

Interactions in context:
- the compound inhibits the reaction [Puromycin Aminonucleoside results in decreased expression of BMP7 mRNA] (PMID 19594554)
- the compound inhibits the reaction [Puromycin Aminonucleoside results in decreased expression of BMP7 protein] (PMID 19594554)
- FGF23 protein results in decreased abundance of the compound (PMID 15040831)
- the compound inhibits the reaction [Puromycin Aminonucleoside results in decreased expression of NPHS1 mRNA] (PMID 19594554)
- the compound inhibits the reaction [Puromycin Aminonucleoside results in decreased expression of NPHS1 protein] (PMID 19594554)

Compound: 1,25-dihydroxyvitamin D (MeSH C097949)
